Complex: SNARE complex (Stx1a, Snap25, Vamp2)
Species: Rattus norvegicus
Database: CORUM
Description: SNARE (N-ethylmaleimide-sensitive factor attachment protein receptor) complexes are responsible for membrane fusion in the secretory pathway.
Functions: vesicle fusion; synaptic vesicle transport; synaptic vesicle exocytosis
Purification: coimmunoprecipitation;  far western blotting
Reference: PMID 10336434

Subunits (3):
- Snap25 (synaptosome associated protein 25): Synaptosomal-associated protein 25
- Vamp2 (vesicle-associated membrane protein 2): Vesicle-associated membrane protein 2
- Stx1a (syntaxin 1A): Syntaxin-1A
